2-Acyl-sn-glycero-3-phosphoglycerol dodecanoyl (cpd15343) in ModelSEED biochemistry

formula C18H36O9P, charge -1, mass 427.0

BiGG 2agpg120

Formed in:
- 2-Acyl-sn-glycero-3-phosphoglycerol dodecanoyl [outside] <=> 2-Acyl-sn-glycero-3-phosphoglycerol dodecanoyl [inside] (rxn07953)
- H2O + Phosphatidylglycerol didodecanoyl <=> H+ + ddca + 2-Acyl-sn-glycero-3-phosphoglycerol dodecanoyl (rxn09137, EC 3.1.1.32)
Consumed in:
- ATP + ddca + 2-Acyl-sn-glycero-3-phosphoglycerol dodecanoyl <=> PPi + AMP + Phosphatidylglycerol didodecanoyl (rxn07960, EC 2.3.1.40)
- 2-Acyl-sn-glycero-3-phosphoglycerol dodecanoyl + Phosphatidylglycerol didodecanoyl <=> Glycerophosphoglycerol + acyl phosphatidylglycerol dodecanoyl (rxn08831)
- H2O + 2-Acyl-sn-glycero-3-phosphoglycerol dodecanoyl <=> H+ + ddca + Glycerophosphoglycerol (rxn08845, EC 3.1.1.5)